Text mining of the figure suggests these Homo sapiens genes: BAX, CASP9, CASP3

Caption: Pro-apoptotic Bax-induced release of cytochrome stimulates the caspase signaling pathway in the mitochondria, resulting in enhanced hepatic cell apoptosis. BPA exposure activates apoptosis-associated signaling pathways in hepatic cells but inhibits anti-apoptotic Bcl-2. Black arrows and red bars indicate activation and inhibition cascades, respectively. Bax, Bcl-2-associated X protein; Bcl-2, B-cell lymphoma-2; Cas, caspase
Paper: Bisphenol A (BPA) and Cardiovascular or Cardiometabolic Diseases. Jeong-Hun Kang, et al. J Xenobiot. 2023 Dec;13(4). PMC10745077, F6
Pathway figure: Pro-apoptotic Bax-induced release of cytochrome stimulates the caspase signaling pathway in the mitochondria, resulting in enhanced hepatic cell apoptosis
